EC 2.7.1.90: diphosphate-fructose-6-phosphate 1-phosphotransferase (BRENDA) (part 3 of 6)
Reaction: diphosphate + D-fructose 6-phosphate = phosphate + D-fructose 1,6-bisphosphate

Inhibitors (-) (continued):
- diphosphate (reverse reaction); Rhodospirillum rubrum, Brassica nigra [Pfleiderer 1980, Theodorou 1996]
- diphosphate (reverse reaction, diminishes the activating effect of fructose 2,6-bisphosphate); Spinacia oleracea [Theodorou 2001]
- EDTA; Entamoeba histolytica, Solanum lycopersicum, Thermoproteus tenax [Reeves 1976, Kobayashi 1992, Siebers 2001]
- EDTA (complete inhibition of growth at 0.005 mM); Entamoeba histolytica [Bruchhaus 1996]
- etidronate (bisphosphonate, synthetic diphosphate analogue; inhibition of growth); Entamoeba histolytica [Bruchhaus 1996]
- Fe3+ (84% inhibition at 0.1 mM); Dictyoglomus thermophilum [Ding 1999]
- Imidodiphosphate (inhibition in leaves in vivo when fed); Spinacia oleracea [Rowntree 1992]
- Imidodiphosphate (mixed inhibitor with respect to both fructose 6-phosphate and diphosphate); Solanum tuberosum [Rowntree 1992]
- Increased ionic strength (e.g. 30 mM KCl, NH4Cl, 10 mM Na2SO4, (NH4)2SO4 or 5 mM sodium phosphate); Vigna radiata [Anderson 1982]
- KCl (complete inhibition in the forward reaction, slightly inhibitory in the reverse reaction); Solanum lycopersicum [Kobayashi 1992]
- KSCN; Naegleria fowleri [Mertens 1993]
- L-sorbose-6-phosphate (weak); Propionibacterium freudenreichii subsp. shermanii, Vigna radiata [Bertagnolli 1986]
- magnesium diphosphate (reverse reaction, product inhibition, kinetics); Propionibacterium freudenreichii [Bertagnolli 1984]
- malate; Solanum tuberosum [Stitt 1989]
- malate (no inhibition); Ricinus communis [Kombrink 1984a]
- Methylenediphosphonate; Sansevieria trifasciata [Kowalczyk 1984]
- Methylenediphosphonate (kinetics, diphosphate analog); Propionibacterium freudenreichii [Bertagnolli 1984]
- Mg2+ (at high concentrations); Vigna radiata, Ricinus communis [Ashihara 1984, Kombrink 1984b]
- Mn2+; Treponema pallidum [Roberson 2001]
- Mn2+ (46% inhibition at 0.1 mM); Dictyoglomus thermophilum [Ding 1999]
- Mn2+ (inhibitory at high concentration); Acholeplasma laidlawii [Pollack 1986]
- Mn2+ (inhibitory in the forward reaction only, slightly activating in the reverse reaction); Solanum lycopersicum [Kobayashi 1992]
- NaCl; Solanum tuberosum [Stitt 1989]
- NaCl (activing up to 150 mM, inhibitory above); Bruguiera sexangula [Suzuki 2005]
- NaCl (complete inhibition in the forward reaction, slightly inhibitory in the reverse reaction); Solanum lycopersicum [Kobayashi 1992]
- NH4+ (complete inhibition in the forward reaction, slightly inhibitory in the reverse reaction); Solanum lycopersicum [Kobayashi 1992]
- NH4+ (weak); Ricinus communis [Kombrink 1984b]
- Ni2+; Entamoeba histolytica, Ricinus communis [Reeves 1976, Kombrink 1984b, Reeves 1982]
- NO3-; Solanum tuberosum [Stitt 1989]
- NO3- (at high concentrations); Ricinus communis [Kombrink 1984b]
- NO3- (no inhibition); Triticum aestivum [Mahajan 1989]
- nucleotides; Ricinus communis [Kombrink 1984a]
- pamidronate (bisphosphonate, synthetic diphosphate analogue; inhibition of growth); Entamoeba histolytica [Bruchhaus 1996]
- phosphate; Vigna radiata, Ricinus communis, Glycine max, Phaseolus vulgaris [Ashihara 1984, Kombrink 1984a, Macdonald 1986, Botha 1987]
- phosphate (competitive versus diphosphate); Entamoeba histolytica [Reeves 1976]
- phosphate (forward reaction, diminishes the activating effect of fructose 2,6-bisphosphate); Spinacia oleracea [Theodorou 2001]
- phosphate (forward reaction, product inhibition, kinetics); Propionibacterium freudenreichii, Giardia intestinalis, Brassica nigra [Bertagnolli 1984, Phillips 1995, Theodorou 1996]
- phosphate (forward reaction, product inhibition, kinetics; substrate-substrate interaction between phosphate and diphosphate in forward and reverse reaction); Solanum tuberosum [Stitt 1989]
- phosphate (in the forward reaction only in presence of fructose 2,6-bisphosphate); Oryza sativa, Triticum aestivum [Enomoto 1992, Mahajan 1989]
- phosphate (inhibitory in the reverse reaction; in the forward reaction only in presence of fructose 2,6-bisphosphate); Ricinus communis [Kombrink 1984b]
- phosphate (noncompetitive versus diphosphate and D-fructose 6-phosphate; sequential ternary complex mechanism); Cucumis sativus [Botha 1986]
- phosphoenolpyruvate; Sansevieria trifasciata, Ricinus communis [Kowalczyk 1984, Kombrink 1984a]
- phosphoenolpyruvate (diminishes the activating effect of fructose 2,6-bisphosphate); Spinacia oleracea [Theodorou 2001]
- phosphoenolpyruvate (forward reaction); Brassica nigra [Theodorou 1996]
- phosphoenolpyruvate (no inhibition); Vigna radiata, Acholeplasma laidlawii, Propionibacterium freudenreichii subsp. shermanii, Thermoproteus tenax [Ashihara 1984, Pollack 1986, O'Brien 1975, Siebers 2001]
- phosphoenolpyruvate (weak, reverse reaction); Rhodospirillum rubrum [Pfleiderer 1980]
- Phosphoglycolate; Ricinus communis [Kombrink 1984a]
- risedronate (bisphosphonate, synthetic diphosphate analogue; inhibition of growth); Entamoeba histolytica [Bruchhaus 1996]
- Se4+ (75% inhibition at 0.1 mM); Dictyoglomus thermophilum [Ding 1999]
- SO42- (at high concentrations); Ricinus communis [Kombrink 1984b]
- SO42- (gluconeogentic reaction); Solanum lycopersicum [Kobayashi 1992]
- SO42- (no inhibition); Triticum aestivum [Mahajan 1989]
- SO42- (phosphate analog, kinetics); Propionibacterium freudenreichii [Bertagnolli 1984]
- sulfate (weak); Ricinus communis [Kombrink 1984b]
- sulfite; Triticum aestivum [Mahajan 1989]
- Tetrapolyphosphate; Propionibacterium freudenreichii [Bertagnolli 1984]
- thiosulfate; Triticum aestivum [Mahajan 1989]
- tripolyphosphate; Propionibacterium freudenreichii [Bertagnolli 1984]
- tungstate; Triticum aestivum [Mahajan 1989]
- Zn2+; Entamoeba histolytica, Ricinus communis, Treponema pallidum [Reeves 1976, Kombrink 1984b, Reeves 1982, Roberson 2001]
- zoledronate (bisphosphonate, synthetic diphosphate analogue; inhibition of initial growth after inoculation); Entamoeba histolytica [Bruchhaus 1996]

Ki:
- inhibition kinetics: inhibition by product and inhibitors; Propionibacterium freudenreichii [Bertagnolli 1984]
- kinetic product inhibition; Solanum tuberosum, Giardia intestinalis [Rowntree 1992, Stitt 1989, Phillips 1995]
- kinetics, various inhibitors, forward and reverse reaction; Propionibacterium freudenreichii subsp. shermanii, Vigna radiata [Bertagnolli 1986]
- substrate-substrate interaction between phosphate and diphosphate in forward and reverse reaction; Solanum tuberosum [Stitt 1989]
- 0.0025 mM for diphosphate (forward reaction, pH 7.5, 25°C); Ricinus communis [Kombrink 1984b]
- 0.013 mM for D-fructose 1,6-bisphosphate (reverse reaction, pH 7.8, 25°C); Ricinus communis [Kombrink 1984b]
- 0.023 mM for diphosphate (versus phosphate, pH 8.0, 25°C); Propionibacterium freudenreichii [Bertagnolli 1984]
- 0.05 mM for 3-[N-(2-phenylthioethyl)-N-methylamino]-1-hydroxypropylidene-1,1-bisphosphonate (pH 7.0, 25°C); Entamoeba histolytica [Bruchhaus 1996]
- 0.05 mM for zoledronate (pH 7.0, 25°C); Entamoeba histolytica [Bruchhaus 1996]
- 0.086 mM for D-fructose 1,6-bisphosphate (versus D-fructose 6-phosphate, pH 8.0, 25°C); Propionibacterium freudenreichii [Bertagnolli 1984]
- 0.113 mM for D-fructose 6-phosphate (forward reaction, pH 7.5, 25°C); Ricinus communis [Kombrink 1984b]
- 0.115 mM for D-fructose 6-phosphate (versus diphosphate, pH 7.0, 30°C); Entamoeba histolytica [Reeves 1976]
- 0.16 mM for D-fructose 6-phosphate (versus D-fructose 1,6-bisphosphate, pH 7.0, 30°C); Entamoeba histolytica [Reeves 1976]
- 0.25 mM for 3-phosphoglycerate (pH 7.5); Ricinus communis [Kombrink 1984a]
- 0.3 mM for risedronate (pH 7.0, 25°C); Entamoeba histolytica [Bruchhaus 1996]
- 0.32 mM for 2,5-anhydro-D-glucitol-6-phosphate (forward reaction, pH 8.0, 25°C); Propionibacterium freudenreichii subsp. shermanii [Bertagnolli 1986]
- 0.39 mM for phosphate (reverse reaction, pH 7.8, 25°C); Ricinus communis [Kombrink 1984b]
- 0.4 mM for alendronate (pH 7.0, 25°C); Entamoeba histolytica [Bruchhaus 1996]
- 0.56 mM for etidronate (pH 7.0, 25°C); Entamoeba histolytica [Bruchhaus 1996]
- 0.62 mM for D-fructose 6-phosphate (versus D-fructose 1,6-bisphosphate, pH 8.0, 25°C); Propionibacterium freudenreichii [Bertagnolli 1984]
- 0.78 mM for phosphate (versus fructose 6-phosphate, pH 7.5, 25°C, in presence of fructose 2,6-bisphosphate at saturating concentration); Triticum aestivum [Mahajan 1989]
- 0.85 mM for phosphate (versus diphosphate, pH 7.0, 30°C); Entamoeba histolytica [Reeves 1976]
- 1.2 mM for phosphate (versus diphosphate, pH 7.5, 25°C, in presence of fructose 2,6-bisphosphate at saturating concentration); Triticum aestivum [Mahajan 1989]
- 1.3 mM for diphosphate (pH 8.0, 25°C); Solanum lycopersicum [Kobayashi 1992]
- 1.46 mM for phosphate (versus fructose 6-phosphate, pH 7.5, 25°C, in presence of fructose 2,6-bisphosphate at saturating concentration); Oryza sativa [Enomoto 1992]
- 1.49 mM for diethylene glycol-monophosphate (forward reaction, pH 8.0, 25°C); Propionibacterium freudenreichii subsp. shermanii [Bertagnolli 1986]
- 1.52 mM for 2,5-anhydro-D-glucitol-6-phosphate (forward reaction, pH 8.0, 25°C); Vigna radiata [Bertagnolli 1986]
- 1.53 mM for phosphate (versus diphosphate, pH 7.5, 25°C, in presence of fructose 2,6-bisphosphate at saturating concentration); Oryza sativa [Enomoto 1992]
- 10.3 mM for phosphate (versus diphosphate, pH 8.0, 25°C); Propionibacterium freudenreichii [Bertagnolli 1984]
- 10.87 mM for diethylene glycol-monophosphate (forward reaction, pH 8.0, 25°C); Vigna radiata [Bertagnolli 1986]
- 2.05 mM for L-sorbose-6-phosphate (forward reaction, pH 8.0, 25°C); Propionibacterium freudenreichii subsp. shermanii [Bertagnolli 1986]
- 2.16 mM for D-glucitol-6-phosphate (forward reaction, pH 8.0, 25°C); Propionibacterium freudenreichii subsp. shermanii [Bertagnolli 1986]
- 2.22 mM for 1,6-hexanediol-monophosphate (forward reaction, pH 8.0, 25°C); Propionibacterium freudenreichii subsp. shermanii [Bertagnolli 1986]
- 2.37 mM for 2,3-O-isopropylidene-alpha-L-sorbofuranose-1-phosphate (forward reaction, pH 8.0, 25°C); Propionibacterium freudenreichii subsp. shermanii [Bertagnolli 1986]
- 2.39 mM for L-sorbose-6-phosphate (forward reaction, pH 8.0, 25°C); Vigna radiata [Bertagnolli 1986]
- 2.41 mM for D-tagatose-6-phosphate (forward reaction, pH 8.0, 25°C); Vigna radiata [Bertagnolli 1986]
- 2.56 mM for D-tagatose-6-phosphate (forward reaction, pH 8.0, 25°C); Propionibacterium freudenreichii subsp. shermanii [Bertagnolli 1986]
- 20.2 mM for Cl- (forward reaction, HEPES-NaOH buffer + NaCl, pH 7.2, 25°C); Citrus sinensis [Van Praag 2000]
- 21.7 mM for Cl- (forward reaction, Tris-HCl buffer, pH 7.2, 25°C); Citrus sinensis [Van Praag 2000]
- 3 mM for phosphate (versus D-fructose 1,6-bisphosphate, pH 7.0, 30°C); Entamoeba histolytica [Reeves 1976]
- 3.24 mM for D-fructose 2,6-bisphosphate (versus fructose 1,6-bisphosphate, competitive, pH 7.4, 30°C); Giardia intestinalis [Phillips 1995]
- 3.62 mM for D-arabinose-5-phosphate (forward reaction, pH 8.0, 25°C); Vigna radiata [Bertagnolli 1986]
- 3.9 mM for D-fructose 2,6-bisphosphate (pH 8.0, 25°C); Propionibacterium freudenreichii subsp. shermanii [Bertagnolli 1986]
- 5.07 mM for D-glucitol-6-phosphate (forward reaction, pH 8.0, 25°C); Vigna radiata [Bertagnolli 1986]
- 56.9 mM for Cl- (reverse reaction, pH 8.0, 25°C); Citrus sinensis [Van Praag 2000]
- 6.7 mM for 2,3-O-isopropylidene-alpha-L-sorbofuranose-1-phosphate (forward reaction, pH 8.0, 25°C); Vigna radiata [Bertagnolli 1986]
- 7.36 mM for D-fructose 2,6-bisphosphate (versus phosphate, pH 7.4, 30°C); Giardia intestinalis [Phillips 1995]
- 85 mM for clodronate (pH 7.0, 25°C); Entamoeba histolytica [Bruchhaus 1996]

KM:
- Km values for substrates of mutant enzymes; Entamoeba histolytica [Deng 2000]
- kinetic parameters, in the absence or presence of D-fructose 2,6-bisphosphate; Glycine max, Daucus carota, Oryza sativa, Citrus sinensis [Macdonald 1986, Wong 1988, Enomoto 1992, Van Praag 2000]
- kinetics; Acholeplasma laidlawii, Propionibacterium freudenreichii, Phaseolus vulgaris, Giardia intestinalis, Ananas comosus, Spinacia oleracea, Solanum tuberosum [Pollack 1986, Bertagnolli 1984, Botha 1987, Phillips 1995, Tripodi 1997, Theodorou 2001, Podesta 2003]
- reaction kinetics are pH-dependent; Solanum tuberosum [Podesta 2003]
- 0.005 mM for diphosphate (as Mg2+ complex, pH 8.0, 25°C); Propionibacterium freudenreichii [Bertagnolli 1984]
- 0.006 mM for diphosphate (at pH 7.5 and 30°C); Methylobacterium nodulans [Rozova 2012]
- 0.006 mM for diphosphate (pH 7.0); Entamoeba histolytica [Reeves 1976]
- 0.008 mM for Mg2+ (forward reaction, pH 7.0, 30°C); Entamoeba histolytica [Reeves 1976]
- 0.009 mM for D-fructose 1,6-bisphosphate (pH 7.0, 30°C); Entamoeba histolytica [Reeves 1976]
- 0.0097 mM for diphosphate (pH 7.0, 25°C, presence of 0.005 mM D-fructose 1,6-diphosphate); Musa cavendishii [Turner 2003]
- 0.01 mM for D-fructose 6-phosphate (pH 7.0, 30°C); Naegleria fowleri [Mertens 1993]
- 0.011 mM for diphosphate; Hexamita inflata [Phillips 1997]
- 0.011 mM for diphosphate (at pH 7.5 and 30°C); Methylosinus trichosporium [Rozova 2012]
- 0.011 mM for diphosphate (pH 7.7, 25°C, in presence of fructose 2,6-bisphosphate); Ananas comosus [Tripodi 1997]
- 0.014-0.017 mM for diphosphate; Entamoeba histolytica, Naegleria gruberi [Reeves 1974, Mertens 1993, Reeves 1982]
- 0.014-0.017 mM for diphosphate (native enzyme, pH 7.0, 25°C); Entamoeba histolytica [Bruchhaus 1996]
- 0.014-0.017 mM for diphosphate (pH 6.8, 25°C, in presence of fructose 2,6-bisphosphate); Brassica nigra [Theodorou 1996]
- 0.014-0.017 mM for diphosphate (pH 7.0, 30°C); Naegleria fowleri [Mertens 1993]
- 0.014-0.017 mM for diphosphate (pH 7.5, 25°C); Ricinus communis [Kombrink 1984b]
- 0.014-0.017 mM for diphosphate (pH 8.0, 25°C); Solanum tuberosum, Daucus carota [Rowntree 1992, Wong 1988]
- 0.018 mM for diphosphate (recombinant His-tagged enzyme, pH 7.0, 25°C); Entamoeba histolytica [Bruchhaus 1996]
- 0.018-0.023 mM for D-fructose 1,6-bisphosphate; Entamoeba histolytica, Hexamita inflata [Reeves 1974, Reeves 1982, Phillips 1997]
- 0.018-0.023 mM for D-fructose 1,6-bisphosphate (pH 8.6, 30°C); Rhodospirillum rubrum [Pfleiderer 1980]
- 0.022 mM for diphosphate (pH 6.0, 50°C); Dictyoglomus thermophilum [Ding 1999]
- 0.023 mM for fructose 1,6-bisphosphate (reverse reaction, pH 7.8, 25°C); Ricinus communis [Kombrink 1984b]
- 0.024 mM for D-fructose 1,6-bisphosphate (pH 6.8, 25°C); Xanthomonas campestris pv. campestris [Frese 2014]
- 0.025 mM for D-fructose 1,6-diphosphate (pH 7.0, 25°C, presence of 0.005 mM D-fructose 1,6-diphosphate); Musa cavendishii [Turner 2003]
- 0.025-0.033 mM for diphosphate; Toxoplasma gondii, Triticum aestivum [Peng 1992, Mahajan 1989]
- 0.025-0.033 mM for diphosphate (pH 7.2, 30°C); Rhodospirillum rubrum [Pfleiderer 1980]
- 0.027 mM for diphosphate (using D-fructose 6-phosphate as cosubstrate, in 0.1 M HEPES-HCl, pH 7.0, at 30°C); Methylococcus capsulatus [Reshetnikov 2008]
- 0.027 mM for sedoheptulose 7-phosphate (in 0.1 M HEPES-HCl, pH 7.0, at 30°C); Methylococcus capsulatus [Reshetnikov 2008]
- 0.03 mM for D-fructose 1,6-bisphosphate (reverse reaction, pH 8.0, 25°C); Propionibacterium freudenreichii [Bertagnolli 1984]
- 0.032 mM for D-fructose 6-phosphate (pH 7.0, 25°C, presence of 0.005 mM D-fructose 1,6-diphosphate); Musa cavendishii [Turner 2003]
- 0.035 mM for D-fructose 1,6-bisphosphate (pH 7.0, 30°C); Naegleria fowleri [Mertens 1993]
- 0.037 mM for diphosphate; Saccharum hybrid cultivar [Groenewald 2007]
- 0.038 mM for D-fructose 6-phosphate; Entamoeba histolytica [Reeves 1974, Reeves 1982]
- 0.039 mM for D-fructose 1,6-bisphosphate; Saccharum hybrid cultivar [Groenewald 2007]
- 0.039 mM for diphosphate (pH 7.4, 30°C); Giardia intestinalis [Li 1995]
- 0.04 mM for D-fructose 6-phosphate (native enzyme, pH 7.0, 25°C); Entamoeba histolytica [Bruchhaus 1996]
- 0.04 mM for diphosphate (wild-type, pH 7.2, 30°C); Entamoeba histolytica [Wang 1998, Deng 2000]
- 0.041 mM for diphosphate (pH 6.8, 25°C); Xanthomonas campestris pv. campestris [Frese 2014]
- 0.042 mM for diphosphate (pH 7.0, 37°C); Treponema pallidum [Roberson 2001]
- 0.043 mM for D-fructose 1,6-bisphosphate (at pH 7.5 and 30°C); Methylobacterium nodulans [Rozova 2012]
- 0.045 mM for D-fructose 6-phosphate (recombinant His-tagged enzyme, pH 7.0, 25°C); Entamoeba histolytica [Bruchhaus 1996]
- 0.046 mM for D-fructose 6-phosphate (pH 7.0, 55°C); Acetivibrio thermocellus [Koendjbiharie 2020]
- 0.05 mM for D-fructose 6-phosphate (pH 6.8, 25°C, in presence of fructose 2,6-bisphosphate); Brassica nigra [Theodorou 1996]
- 0.05 mM for D-fructose 6-phosphate (pH 7.2, 30°C); Bruguiera sexangula [Suzuki 2005]
- 0.05 mM for diphosphate (37°C, pH 7.0); Entamoeba histolytica [Saavedra 2005]
- 0.051 mM for D-fructose 1,6-bisphosphate (pH 7.4, 25°C); Propionibacterium freudenreichii subsp. shermanii [O'Brien 1975]
- 0.06 mM for sedoheptulose 7-phosphate; Entamoeba histolytica [Reeves 1982]
- 0.064 mM for Mn2+ (pH 7.4, 25°C); Propionibacterium freudenreichii subsp. shermanii [O'Brien 1975]
- 0.069 mM for diphosphate (pH 7.4, 25°C); Propionibacterium freudenreichii subsp. shermanii [O'Brien 1975]
- 0.07 mM for D-fructose 1,6-bisphosphate (at pH 7.5 and 30°C); Methylosinus trichosporium [Rozova 2012]
- 0.07 mM for D-fructose 6-phosphate (pH 7.0, 55°C); Pseudoclostridium thermosuccinogenes [Koendjbiharie 2020]
- 0.082 mM for D-fructose 1,6-diphosphate (pH 7.0, 25°C); Musa cavendishii [Turner 2003]
- 0.083 mM for Mg2+ (pH 7.4, 25°C); Propionibacterium freudenreichii subsp. shermanii [O'Brien 1975]
- 0.085 mM for D-fructose 6-phosphate (wild-type, pH 7.2, 30°C); Entamoeba histolytica [Wang 1998, Deng 2000]
- 0.09 mM for D-fructose 1,6-bisphosphate (pH 6.8, 25°C, in presence of fructose 2,6-bisphosphate); Brassica nigra [Theodorou 1996]
- 0.093 mM for diphosphate (pH 7.0, 25°C); Musa cavendishii [Turner 2003]
- 0.094 mM for D-fructose 1,6-bisphosphate (pH 7.7, 25°C, in presence of fructose 2,6-bisphosphate); Ananas comosus [Tripodi 1997]
- 0.095 mM for D-fructose 1,6-bisphosphate (in 50 mM Tris-HCl, pH 7.5, 5 mM MgCl2, at 30°C); Methylotuvimicrobium alcaliphilum [Rozova 2010]
- 0.1 mM for Mg2+ (pH 7.5, 25°C); Phaseolus vulgaris [Botha 1987]
- 0.1 mM for Mg2+ (reverse reaction, pH 8.0, 25°C); Propionibacterium freudenreichii [Bertagnolli 1984]
- 0.1 mM for sedoheptulose 7-phosphate (pH 7.0, 55°C); Acetivibrio thermocellus [Koendjbiharie 2020]
- 0.11 mM for D-fructose 1,6-bisphosphate (37°C); Porphyromonas gingivalis [Arimoto 2002]
- 0.11 mM for sedoheptulose 7-phosphate (pH 7.0, 55°C); Pseudoclostridium thermosuccinogenes [Koendjbiharie 2020]
- 0.118 mM for diphosphate (in 50 mM Tris-HCl, pH 7.5, 5 mM MgCl2, at 30°C); Methylotuvimicrobium alcaliphilum [Rozova 2010]
- 0.129 mM for phosphate; Triticum aestivum [Mahajan 1989]
- 0.13 mM for D-fructose 6-phosphate (pH 8.0, 25°C); Propionibacterium freudenreichii, Daucus carota [Bertagnolli 1984, Wong 1988]
- 0.139-0.21 mM for D-fructose 1,6-bisphosphate; Oryza sativa, Triticum aestivum [Enomoto 1992, Mahajan 1989]
- 0.14 mM for phosphate (pH 7.3, in presence of 2 mM Mg2+); Sansevieria trifasciata [Kowalczyk 1984]
- 0.15 mM for D-fructose 6-phosphate; Saccharum hybrid cultivar [Groenewald 2007]
- 0.15 mM for phosphate (pH 7.7, 25°C, in presence of fructose 2,6-bisphosphate); Ananas comosus [Tripodi 1997]
- 0.17 mM for D-fructose 6-phosphate (mutant M249I, pH 7.2, 30°C); Entamoeba histolytica [Wang 1998]
- 0.19 mM for diphosphate (pH 7.2, 30°C, presence of 0.15 mM NaCl); Bruguiera sexangula [Suzuki 2005]
- 0.2 mM for D-fructose 6-phosphate (pH 6.8, 25°C); Xanthomonas campestris pv. campestris [Frese 2014]
- 0.21 mM for D-sedoheptulose 7-phosphate (at pH 7.5 and 30°C); Methylobacterium nodulans [Rozova 2012]
- 0.23 mM for D-fructose 6-phosphate (pH 6.0, 50°C); Dictyoglomus thermophilum [Ding 1999]
- 0.23 mM for D-fructose 6-phosphate (pH 8.0, 25°C); Vigna radiata [Bertagnolli 1986]
- 0.24 mM for D-fructose 6-phosphate (at pH 7.5 and 30°C); Methylosinus trichosporium [Rozova 2012]
- 0.24 mM for D-fructose 6-phosphate (pH 8.0, 25°C); Propionibacterium freudenreichii subsp. shermanii [Bertagnolli 1986]
- 0.24 mM for diphosphate (pH 7.2, 30°C); Bruguiera sexangula [Suzuki 2005]
- 0.25 mM for D-fructose 6-phosphate (pH 7.4, 30°C); Giardia intestinalis [Li 1995]
- 0.25 mM for phosphate (pH 6.8, 25°C, in presence of fructose 2,6-bisphosphate); Brassica nigra [Theodorou 1996]
- 0.27 mM for D-fructose 6-phosphate (pH 7.5, 30°C); Toxoplasma gondii [Peng 1992]
- 0.27 mM for D-fructose1,6-bisphosphate (pH 8.0, 37°C); Treponema pallidum [Roberson 2001]
- 0.29 mM for diphosphate; Vigna radiata [Ashihara 1984]
- 0.3 mM for D-fructose 6-phosphate (forward reaction, pH 7.5, 25°C); Ricinus communis [Kombrink 1984b]
- 0.3-0.38 mM for D-fructose 6-phosphate; Solanum lycopersicum, Triticum aestivum [Kobayashi 1992, Mahajan 1989]
- 0.3-0.38 mM for D-fructose 6-phosphate (pH 7.2, 30°C); Rhodospirillum rubrum [Pfleiderer 1980]
- 0.328 mM for D-fructose 1,6-bisphosphate (in 0.1 M HEPES-HCl, pH 7.0, at 30°C); Methylococcus capsulatus [Reshetnikov 2008]
- 0.38 mM for diphosphate (37°C, pH 6.0); Entamoeba histolytica [Saavedra 2005]
- 0.38 mM for phosphate (pH 7.0, 25°C); Musa cavendishii [Turner 2003]
- 0.38 mM for sedoheptulose 7-phosphate (pH 8.0, 25°C); Propionibacterium freudenreichii subsp. shermanii [Bertagnolli 1986]
- 0.41 mM for phosphate (pH 7.0, 25°C, presence of 0.005 mM D-fructose 1,6-diphosphate); Musa cavendishii [Turner 2003]
- 0.455 mM for D-fructose 6-phosphate (37°C, pH 7.0); Entamoeba histolytica [Saavedra 2005]
- 0.46 mM for phosphate; Saccharum hybrid cultivar [Groenewald 2007]
- 0.49 mM for sedoheptulose 7-phosphate (pH 8.0, 25°C); Vigna radiata [Bertagnolli 1986]
- 0.5 mM for Mg2+ (forward reaction, pH 8.0, 25°C); Daucus carota [Wong 1988]
- 0.5 mM for Mg2+ (reverse reaction, pH 7.0, 30°C); Entamoeba histolytica [Reeves 1976]
- 0.51 mM for D-sedoheptulose 7-phosphate (at pH 7.5 and 30°C); Methylosinus trichosporium [Rozova 2012]
- 0.53 mM for D-fructose 6-phosphate (pH 7.0, 37°C); Treponema pallidum [Roberson 2001]
- 0.53 mM for D-fructose 6-phosphate (pH 8.0, 25°C); Solanum tuberosum [Rowntree 1992]
- 0.56 mM for phosphate (pH 8.0, 25°C); Propionibacterium freudenreichii [Bertagnolli 1984]
- 0.58 mM for diphosphate (pH 7.8, in presence of 1.5 mM Mg2+); Sansevieria trifasciata [Kowalczyk 1984]
- 0.59 mM for phosphate (pH 7.0, 30°C); Naegleria fowleri [Mertens 1993]
- 0.59-1 mM for phosphate; Entamoeba histolytica, Naegleria gruberi, Oryza sativa [Reeves 1974, Reeves 1976, Mertens 1993, Enomoto 1992, Reeves 1982]
- 0.59-1 mM for phosphate (pH 8.6, 30°C); Rhodospirillum rubrum [Pfleiderer 1980]
- 0.63 mM for Mg2+ (pH 7.7, 25°C); Ananas comosus [Tripodi 1997]
- 0.63 mM for phosphate (pH 7.8, 25°C); Ricinus communis [Kombrink 1984b]
- 0.64 mM for D-fructose 6-phosphate (in 50 mM Tris-HCl, pH 7.5, 5 mM MgCl2, at 30°C); Methylotuvimicrobium alcaliphilum [Rozova 2010]
- 0.65 mM for D-fructose 6-phosphate (at pH 7.5 and 30°C); Methylobacterium nodulans [Rozova 2012]
- 0.695 mM for D-fructose 6-phosphate (37°C, pH 6.0); Entamoeba histolytica [Saavedra 2005]
- 0.8 mM for D-fructose 6-phosphate; Hexamita inflata [Phillips 1997]
- 0.8 mM for D-fructose 6-phosphate (pH 7.8, in presence of 1.5 mM Mg2+); Sansevieria trifasciata [Kowalczyk 1984]
- 0.83 mM for D-fructose 1,6-bisphosphate (pH 7.3, reverse reaction, in presence of 2 mM Mg2+); Sansevieria trifasciata [Kowalczyk 1984]
- 0.89 mM for D-fructose 6-phosphate (pH 7.7, 25°C, in presence of fructose 2,6-bisphosphate); Ananas comosus [Tripodi 1997]
- 0.92 mM for 2,5-anhydro-D-mannitol-6-phosphate (pH 8.0, 25°C); Vigna radiata [Bertagnolli 1986]
- 0.97 mM for 2,5-anhydro-D-mannitol-6-phosphate (pH 8.0, 25°C); Propionibacterium freudenreichii subsp. shermanii [Bertagnolli 1986]
- 1 mM for D-fructose 1,6-bisphosphate (reverse reaction, pH 8.0, 25°C); Daucus carota [Wong 1988]
- 1.01 mM for D-sedoheptulose 6-phosphate (in 50 mM Tris-HCl, pH 7.5, 5 mM MgCl2, at 30°C); Methylotuvimicrobium alcaliphilum [Rozova 2010]
- 1.04 mM for phosphate (at pH 7.5 and 30°C); Methylobacterium nodulans [Rozova 2012]
- 1.1 mM for D-fructose 6-phosphate (pH 7.0, 25°C); Musa cavendishii [Turner 2003]
- 1.14 mM for phosphate; Hexamita inflata [Phillips 1997]
- 1.39 mM for phosphate (pH 8.0, 37°C); Treponema pallidum [Roberson 2001]
- 1.6 mM for D-fructose 6-phosphate (pH 7.2, 30°C, presence of 0.15 mM NaCl); Bruguiera sexangula [Suzuki 2005]
- 1.7 mM for phosphate (reverse reaction, pH 8.0, 25°C); Daucus carota [Wong 1988]
- 1.9 mM for Mg2+ (reverse reaction, pH 8.0, 25°C); Daucus carota [Wong 1988]
- 2.2 mM for D-fructose 6-phosphate (37°C); Porphyromonas gingivalis [Arimoto 2002]
- 2.27 mM for D-fructose 6-phosphate (in 0.1 M HEPES-HCl, pH 7.0, at 30°C); Methylococcus capsulatus [Reshetnikov 2008]
- 2.4 mM for phosphate (at pH 7.5 and 30°C); Methylosinus trichosporium [Rozova 2012]
- 2.5 mM for phosphate (pH 6.8, 25°C); Xanthomonas campestris pv. campestris [Frese 2014]
- 2.9 mM for D-fructose 1,6-bisphosphate (pH 7.2, 50°C); Dictyoglomus thermophilum [Ding 1999]
- 3.4 mM for phosphate (in 50 mM Tris-HCl, pH 7.5, 5 mM MgCl2, at 30°C); Methylotuvimicrobium alcaliphilum [Rozova 2010]
- 3.6 mM for arsenate (pH 7.0, 30°C); Entamoeba histolytica [Reeves 1976]
- 3.6 mM for arsenate (with D-fructose 1,6-bisphosphate); Entamoeba histolytica [Reeves 1976, Reeves 1982]
- 3.8-10.6 mM for D-fructose 6-phosphate (pH 7.5, 25°C); Glycine max [Macdonald 1986]
- 3.8-10.6 mM for D-fructose 6-phosphate (with diphosphate); Vigna radiata, Glycine max, Oryza sativa [Ashihara 1984, Macdonald 1986, Enomoto 1992]
- 4.3 mM for phosphate (pH 7.2, 50°C); Dictyoglomus thermophilum [Ding 1999]
- 4600 mM for D-fructose 6-phosphate (mutant M249L, pH 7.2, 30°C); Entamoeba histolytica [Wang 1998]
- 6.8 mM for D-fructose 6-phosphate (mutant M249A, pH 7.2, 30°C); Entamoeba histolytica [Wang 1998]
- 8.69 mM for phosphate (using D-fructose 1,6-bisphosphate as cosubstrate, in 0.1 M HEPES-HCl, pH 7.0, at 30°C); Methylococcus capsulatus [Reshetnikov 2008]

References:
[Ashihara 1984] Ashihara, H.; Stupavska, S. Comparison of activities and properties of pyrophosphate- and adenosine triphosphate-dependent phosphofructokinases of black gram (Phaseolus mungo) seeds (1984), J. Plant Physiol., 116, 241-252.
[Reeves 1974] Reeves, R.E.; South, D.J.; Blytt, H.J.; Warren, L.G. Pyrophosphate:D-fructose 6-phosphate 1-phosphotransferase. A new enzyme with the glycolytic function of 6-phosphofructokinase (1974), J. Biol. Chem., 249, 7737-7741.
[Turner 2003] Turner, W.L.; Plaxton, W.C. Purification and characterization of pyrophosphate- and ATP-dependent phosphofructokinases from banana fruit (2003), Planta, 217, 113-121.
[Reeves 1976] Reeves, R.E.; Serrano, R.; South, D.J. 6-Phosphofructokinase (pyrophosphate). Properties of the enzyme from Entamoeba histolytica and its reaction mechanism (1976), J. Biol. Chem., 251, 2958-2962.
[Mertens 1993] Mertens, E.; De Jonckheere, J.; Van Schaftingen, E. Pyrophosphate-dependent phosphofructokinase from the amoeba Naegleria fowleri, an AMP-sensitive enzyme (1993), Biochem. J., 292, 797-803.
[Peng 1992] Peng, Z.Y.; Mansour, T.E. Purification and properties of a pyrophosphate-dependent phosphofructokinase from Toxoplasma gondii (1992), Mol. Biochem. Parasitol., 54, 223-230.
[Botha 1986] Botha, F.C.; Small, J.G.C.; De Vries, C. Isolation and characterization of pyrophosphate:D-D-fructose-6-phosphate 1-phosphotransferase from cucumber seeds (1986), Plant Cell Physiol., 27, 1285-1295.
[Kowalczyk 1984] Kowalczyk, S.; Januszewska, B.; Cymerska, E.; Maslowski, P. The occurence of inorganic pyrophosphate;D-D-fructose-6-phosphate 1-phosphotransferase in higher plants. I. Initial characterization of partially purified enzyme from Sanseviera trifasciata leaves (1984), Physiol. Plant., 60, 31-37.
[Pollack 1986] Pollack, J.D.; Williams, M.V. PPi-dependent phosphofructotransferase (phosphofructokinase) activity in the mollicutes (mycoplasma) Acholeplasma laidlawii (1986), J. Bacteriol., 165, 53-60.
[Bertagnolli 1984] Bertagnolli, B.L.; Cook, P.F. Kinetic mechanism of pyrophosphate-dependent phosphofructokinase from Propionibacterium freudenreichii (1984), Biochemistry, 23, 4101-4108.
[O'Brien 1975] O'Brien, W.E.; Bowien, S.; Wood, H.G. Isolation and characterization of a pyrophosphate-dependent phosphofructokinase from Propionibacterium shermanii (1975), J. Biol. Chem., 250, 8690-8695.
[Pfleiderer 1980] Pfleiderer, C.; Klemme, J.H. Pyrophosphate-dependent D-D-fructose-6-phosphate-phosphotransferase in Rhodospirillaceae (1980), Z. Naturforsch. C, 35c, 229-238.
[Bertagnolli 1986] Bertagnolli, B.L.; Younathan, E.S.; Voll, R.J.; Pittman, C.E.; Cook, P.F. Carbohydrate substrate specificity of bacterial and plant pyrophosphate-dependent phosphofructokinases (1986), Biochemistry, 25, 4674-4681.
[Kombrink 1984a] Kombrink, E.; Kruger, N.J. Inhibition by metabolic intermediates of pyrophosphate:D-fructose 6-phosphate phosphotransferase from germinating castor bean endosperm (1984), Z. Pflanzenphysiol., 114, 443-453.
[Rowntree 1992] Rowntree, E.G.; Kruger, N.J. Inhibition of pyrophosphate:D-fructose-6-phosphate 1-phosphotransferase by imidodiphosphate (1992), Plant Sci., 86, 183-189.
[Kombrink 1984b] Kombrink, E.; Kruger, N.J.; Beevers, H. Kinetic properties of pyrophosphate:D-fructose-6-phosphate phosphotransferase from germinating castor bean endosperm (1984), Plant Physiol., 74, 395-401.
[Macdonald 1986] Macdonald, F.D.; Preiss, J. The subcellular location and characteristics of pyrophosphate-D-fructose-6-phosphate 1-phosphotransferase from suspension cultured cells of soybean (1986), Planta, 167, 240-245.
[Botha 1987] Botha, F.C.; Small, J.G.C.; Burger, A.L. Characterization of pyrophosphate dependent phosphofructokinase from germinating bean seeds (1987), Plant Sci., 51, 151-157.
[Wong 1988] Wong, J.H.; Kang, T.; Buchanan, B.B. A novel pyrophosphate D-fructose-6-phosphate 1-phosphotransferase from carrot roots. Relation to PFK from the same source (1988), FEBS Lett., 238, 405-410.
[Enomoto 1992] Enomoto, T.; Ohyama, H.; Kodama, M. Purification and characterization of pyrophosphate: D-D-fructose 6-phosphate 1-phosphotransferase from rice seedlings (1992), Biosci. Biotechnol. Biochem., 56, 251-255.
[Kobayashi 1992] Kobayashi, M.; Funane, K.; Ohya, S.; Torikoshi, H.; Kurogi, M.; Ishiuchi, D. Pyrophosphate-dependent phosphofructokinase: its oligomeric froms in mature green tomato fruit (1992), Biosci. Biotechnol. Biochem., 56, 54-57.
[Mahajan 1989] Mahajan, R.; Singh, R. Properties of pyrophosphate:D-fructose-6-phosphate phosphotransferase from endosperm of developing wheat (Triticum aestivum L.) grains (1989), Plant Physiol., 91, 421-426.
[Stitt 1989] Stitt, M. Product inhibition of potato tuber pyrophosphate:D-fructose-6-phosphate phosphotransferase by phosphate and pyrophosphate (1989), Plant Physiol., 89, 628-633.
[Anderson 1982] Anderson, R.L.; Sabularse, D.C. Inorganic pyrophosphate: D-D-fructose-6-phosphate 1-phosphotransferase from mung bean (1982), Methods Enzymol., 90, 91-97.
[Reeves 1982] Reeves, R.E.; Lobelle-Rich, P.; Eubank, W.B. 6-Phosphofructokinase (pyrophosphate) from Entamoeba histolytica (1982), Methods Enzymol., 90, 97-102.
[Li 1995] Li, Z.; Phillips, N.F.B. Pyrophosphate-dependent phosphofructokinase from Giardia lamblia: purification and characterization (1995), Protein Expr. Purif., 6, 319-328.
[Phillips 1995] Phillips, N.F.; Li, Z. Kinetic mechanism of pyrophosphate-dependent phosphofructokinase from Giardia lamblia (1995), Mol. Biochem. Parasitol., 73, 43-51.
[Theodorou 1996] Theodorou, M.E.; Plaxton, W.C. Purification and characterization of pyrophosphate-dependent phosphofructokinase from phosphate-starved Brassica nigra suspension cells (1996), Plant Physiol., 112, 343-351.
[Bruchhaus 1996] Bruchhaus, I.; Jacobs, T.; Denart, M.; Tannich, E. Pyrophosphate-dependent phosphofructokinase of Entamoeba histolytica: molecular cloning, recombinant expression and inhibition by pyrophosphate analogs (1996), Biochem. J., 316, 57-63.
[Phillips 1997] Phillips, N.F.B.; Li, Z.; Lindmark, D.G. Isolation of a pyrophosphate-dependent phosphofructokinase from Hexamita inflata (1997), Mol. Biochem. Parasitol., 90, 377-380.
[Tripodi 1997] Tripodi, K.E.J.; Podesta, F.E. Purification and structural and kinetic characterization of the pyrophosphate:fructose-6-phosphate 1-phosphotransferase from the Crassulacean acid metabolism plant, pineapple (1997), Plant Physiol., 113, 779-786.
[Wang 1998] Wang, X.; Deng, Z.; Kemp, R.G. An essential methionine residue involved in substrate binding by phosphofructokinases (1998), Biochem. Biophys. Res. Commun., 250, 466-468.
[Ding 1999] Ding, Y.H.; Ronimus, R.S.; Morgan, H.W. Purification and properties of the pyrophosphate-dependent phosphofructokinase from Dictyoglomus thermophilum Rt46 B.1 (1999), Extremophiles, 3, 131-137.
[Deng 2000] Deng, Z.; Wang, X.; Kemp, R.G. Site-directed mutagenesis of the fructose 6-phosphate binding site of the pyrophosphate-dependent phosphofructokinase of Entamoeba histolytica (2000), Arch. Biochem. Biophys., 380, 56-62.
[Van Praag 2000] Van Praag, E.; Tzur, A.; Zehavi, U.; Goren, R. Effect of buffer solutions on activation of Shamouti orange pyrophosphate-dependent phosphofructokinase by fructose 2,6-bisphosphate (2000), IUBMB Life, 49, 149-152.
[Theodorou 2001] Theodorou, M.E.; Kruger, N.J. Physiological relevance of fructose 2,6-bisphosphate in the regulation of spinach leaf pyrophosphate:fructose 6-phosphate 1-phosphotransferase (2001), Planta, 213, 147-157.
[Arimoto 2002] Arimoto, T.; Ansai, T.; Yu, W.; Turner, A.J.; Takehara, T. Kinetic analysis of PPi-dependent phosphofructokinase from Porphyromonas gingivalis (2002), FEMS Microbiol. Lett., 207, 35-38.
[Roberson 2001] Roberson, R.S.; Ronimus, R.S.; Gephard, S.; Morgan, H.W. Biochemical characterization of an active pyrophosphate-dependent phosphofructokinase from Treponema pallidum (2001), FEMS Microbiol. Lett., 194, 257-260.
[Siebers 2001] Siebers, B.; Hensel, R. Pyrophosphate-dependent phosphofructokinase from Thermoproteus tenax (2001), Methods Enzymol., 331, 54-62.
[Podesta 2003] Podesta, F.E.; Plaxton, W.C. Fluorescence study of ligand binding to potato tuber pyrophosphate-dependent phosphofructokinase: evidence for competitive binding between fructose-1,6-bisphosphate and fructose-2,6-bisphosphate (2003), Arch. Biochem. Biophys., 414, 101-107.
[Saavedra 2005] Saavedra, E.; Encalada, R.; Pineda, E.; Jasso-Chavez, R.; Moreno-Sanchez, R. Glycolysis in Entamoeba histolytica. Biochemical characterization of recombinant glycolytic enzymes and flux control analysis (2005), FEBS J., 272, 1767-1783.
[Suzuki 2005] Suzuki, M.; Hashioka, A.; Mimura, T.; Ashihara, H. Salt stress and glycolytic regulation in suspension-cultured cells of the mangrove tree, Bruguiera sexangula (2005), Physiol. Plant., 123, 246-253.
[Groenewald 2007] Groenewald, J.H.; Botha, F.C. Molecular and kinetic characterisation of sugarcane pyrophosphate: fructose-6-phosphate 1-phosphotransferase and its possible role in the sucrose accumulation phenotype (2007), Funct. Plant Biol., 34, 517-525.
[Reshetnikov 2008] Reshetnikov, A.S.; Rozova, O.N.; Khmelenina, V.N.; Mustakhimov, I.I.; Beschastny, A.P.; Murrell, J.C.; Trotsenko, Y.A. Characterization of the pyrophosphate-dependent 6-phosphofructokinase from Methylococcus capsulatus Bath (2008), FEMS Microbiol. Lett., 288, 202-210.
[Rozova 2012] Rozova, O.N.; Khmelenina, V.N.; Trotsenko, Y.A. Characterization of recombinant PPi-dependent 6-phosphofructokinases from Methylosinus trichosporium OB3b and Methylobacterium nodulans ORS 2060 (2012), Biochemistry (Moscow), 77, 288-295.
[Rozova 2010] Rozova, O.N.; Khmelenina, V.N.; Vuilleumier, S.; Trotsenko, Y.A. Characterization of recombinant pyrophosphate-dependent 6-phosphofructokinase from halotolerant methanotroph Methylomicrobium alcaliphilum 20Z (2010), Res. Microbiol., 161, 861-868.
[Frese 2014] Frese, M.; Schatschneider, S.; Voss, J.; Vorhoelter, F.J.; Niehaus, K. Characterization of the pyrophosphate-dependent 6-phosphofructokinase from Xanthomonas campestris pv. campestris (2014), Arch. Biochem. Biophys., 546, 53-63.
[Koendjbiharie 2020] Koendjbiharie, J.G.; Hon, S.; Pabst, M.; Hooftman, R.; Stevenson, D.M.; Cui, J.; Amador-Noguez, D.; Lynd, L.R.; Olson, D.G.; van Kranenburg, R. The pentose phosphate pathway of cellulolytic clostridia relies on 6-phosphofructokinase instead of transaldolase (2020), J. Biol. Chem., 295, 1867-1878 .